Candidate Homo sapiens genes, from OCR of the figure and alias matching: MAG, LINGO1, EPHB3, PTEN, RHO
Candidate Mus musculus genes, from OCR of the figure and alias matching: Mag, Ephb3, Lar, Rock1, Rock2, Pten, Rho, Rhoa

Caption: Model for the role of the RhoA-ROCK pathway in the pathogenesis of TBI. The small GTPase RhoA is activated by RhoA-GEFs in response to various extracellular signals triggered by injury. Active GTP-bound RhoA binds to and stimulates the activity of the serine/threonine kinase ROCK1/2. Through phosphorylation of downstream effectors such as PTEN, LIMK, MLC, and CRMP-2, ROCK initiates signaling cascades that induce cytoskeletal remodeling underlying dendrite/axon retraction and synapse/spine loss as well as cell death, which together contribute to functional deficits. Inhibition of ROCK (e.g., Fasudil, Y-27632) or RhoA rescues these TBI-induced deficits. ROCK: Rho Kinase, GEF: guanine nucleotide exchange factor, GAP: GTPase-activating protein, GDI: Guanine nucleotide dissociation inhibitor, PTEN: phosphatase and tensin homolog, LIMK: LIM kinase, MLC: myosin light chain, CRMP2: collapsin response mediator protein 2, MAG: myelin-associated glycoprotein, OMgp: oligodendrocyte-myelin glycoprotein, NgR: nogo receptor, PTPσ: protein tyrosine phosphate σ, NgR1/3: nogo receptor 1 and 3, LAR: leukocyte common antigen-related phosphatase, CSPG: chondroitin sulfate proteoglycans.
Paper: RhoA-ROCK Signaling as a Therapeutic Target in Traumatic Brain Injury. Shalaka Mulherkar, et al. Cells. 2020 Jan;9(1):245. PMC7016605, F1
Pathway figure: The role of the RhoA-ROCK pathway in the pathogenesis of TBI
